Molecular mechanisms underlying FNDC4-mediated protection against cardiac I/R injury
FNDC4 alleviates cardiac ischemia/reperfusion injury through facilitating HIF1α-dependent cardiomyocyte survival and angiogenesis in male mice. Xin Zhang, et al. Nat Commun. 2024;15(NA). PMC11549404, F9

FNDC4 is elevated during cardiac I/R injury, which blocks the proteasomal degradation of HIF1α and subsequently activates HIF1α signaling pathway to inhibit cardiomyocyte apoptosis. In addition, FNDC4-mediated HIF1α activation increases the expression and secretion of FGF1 from cardiomyocytes to enhance the angiogenic capacity of endothelial cells in a paracrine manner to facilitate cardiac repair during I/R stress

Text mining of the figure suggests these Homo sapiens genes: FGF1, FNDC4, HIF1A
